4-(2-aminoethyl)benzenesulfonylfluoride
Rattus norvegicus, Comparative Toxicogenomics Database, MeSH C002010

Interactions in context:
- 4-(2-aminoethyl)benzenesulfonylfluoride inhibits the reaction [AGT protein results in increased cleavage of SREBF1 protein] (PMID 25398788)
- 4-(2-aminoethyl)benzenesulfonylfluoride inhibits the reaction [AGT protein results in increased expression of TGFB1 mRNA] (PMID 25398788)
- 4-(2-aminoethyl)benzenesulfonylfluoride inhibits the reaction [AGT protein results in increased secretion of TGFB1 protein] (PMID 25398788)
- 4-(2-aminoethyl)benzenesulfonylfluoride inhibits the reaction [[Norepinephrine co-treated with Propranolol] results in increased phosphorylation of MAPK1 protein] (PMID 11880281)
- 4-(2-aminoethyl)benzenesulfonylfluoride inhibits the reaction [[Norepinephrine co-treated with Propranolol] results in increased phosphorylation of MAPK3 protein] (PMID 11880281)
- 4-(2-aminoethyl)benzenesulfonylfluoride inhibits the reaction [Glucose results in increased cleavage of SREBF1 protein] (PMID 22031849)
- 4-(2-aminoethyl)benzenesulfonylfluoride inhibits the reaction [Glucose results in increased expression of TGFB1 mRNA] (PMID 22031849)

Effects on cell and tissue processes:
- 4-(2-aminoethyl)benzenesulfonylfluoride inhibits the reaction [IL1B protein results in increased cell death], in Chondrocytes, Cells, Cultured (PMID 30237062)
- 4-(2-aminoethyl)benzenesulfonylfluoride inhibits the reaction [IL1B protein results in decreased cell growth], in Chondrocytes, Cells, Cultured (PMID 30237062)
